Text mining of the figure suggests these Homo sapiens genes: TH, DDC, HTR1B, MAOA, COMT, HTR2A, DRD4, DRD2, DRD3, DRD5, DRD1

Caption: Dopaminergic pathway genes and serotonergic pathway genes. Dopaminergic pathway genes (A) and serotonergic pathway genes (B) are represented in a stylized version of the synapse and include dopamine genes directly involved in synthesis (green), uptake (blue), and metabolism (yellow) and receptors (pink). Certain details, such as presynaptic auto-receptors, have been omitted for clarity. Adapted from the maps of dopaminergic synapse and serotonergic synapse in the Kyoto Encyclopedia of Genes and Genomes database (KEGG; http://www.genome.jp/kegg/); see also,
Paper: Identifying new susceptibility genes on dopaminergic and serotonergic pathways for the framing effect in decision-making. Xiaoxue Gao, et al. Soc Cogn Affect Neurosci. 2017 Sep;12(9):1534-1544. PMC5629826, Fig. 1
Pathway figure: Dopaminergic pathway genes and serotonergic pathway genes
